Complex: LEPR (long)-SNX1 complex
Species: Homo sapiens
Database: CORUM
Description: SNX1, SNX1A, SNX2, and SNX4 coimmunoprecipitated with the long form of the leptin receptor, but not with the short and medium isoforms. SNX3 was not found to associate with any of the receptors studied. SNX1 = splice variant/isoform; LEPR B is the long splice variant/isoform of LEPR;
Synonyms: LEPR-B - SNX1 complex; LEPR (long isoform) - SNX1 complex
Functions: intracellular protein transport; receptor internalization; leptin-mediated signaling pathway; leptin receptor binding
Cell line: human SNX expressed in COS7 cells
Purification: coimmunoprecipitation
Reference: PMID 9819414

Subunits (2):
- LEPR (leptin receptor): Leptin receptor
- SNX1 (sorting nexin 1): Sorting nexin-1
